Pathway: (R)-pantothenate biosynthesis
Organism: Trichodesmium erythraeum (strain IMS101)

Class: Cofactor biosynthesis

Sub-pathway: (R)-pantoate from 3-methyl-2-oxobutanoate
Step 1 of 2: 3-methyl-2-oxobutanoate hydroxymethyltransferase, gene panB (Tery_4423), UniProt Q10WG3, EC 2.1.2.11
  (6R)-5,10-methylene-5,6,7,8-tetrahydrofolate + 3-methyl-2-oxobutanoate + H2O = 2-dehydropantoate + (6S)-5,6,7,8-tetrahydrofolate [RHEA:11824]
  Cofactors: Mg(2+)
  Location: Cytoplasm
  Function: Catalyzes the reversible reaction in which hydroxymethyl group from 5,10-methylenetetrahydrofolate is transferred onto alpha-ketoisovalerate to form ketopantoate.
  Evidence for the pathway: by sequence model

Sub-pathway: beta-alanine from L-aspartate
Step 1 of 1: Aspartate 1-decarboxylase, gene panD (Tery_0692), UniProt Q118E6, EC 4.1.1.11
  L-aspartate + H(+) = beta-alanine + CO2 [RHEA:19497]
  Cofactors: pyruvate
  Location: Cytoplasm
  Evidence for the pathway: by sequence model

Sub-pathway: (R)-pantothenate from (R)-pantoate and beta-alanine
Step 1 of 1: Bifunctional pantoate ligase/cytidylate kinase, gene panC/cmk (Tery_2799), UniProt Q110U9, EC 6.3.2.1, 2.7.4.25
  (R)-pantoate + beta-alanine + ATP = (R)-pantothenate + AMP + diphosphate + H(+) [RHEA:10912]
  CMP + ATP = CDP + ADP [RHEA:11600]
  dCMP + ATP = dCDP + ADP [RHEA:25094]
  Location: Cytoplasm
  Function: Catalyzes the condensation of pantoate with beta-alanine in an ATP-dependent reaction via a pantoyl-adenylate intermediate.
  Function: Catalyzes the transfer of a phosphate group from ATP to either CMP or dCMP to form CDP or dCDP and ADP, respectively.
  Evidence for the pathway: by sequence model
